Relations of Homo sapiens LOXHD1 in Comparative Toxicogenomics Database, through Pathway Commons
Pathway Commons computed the links between genes from records about chemicals. Many just mean that two genes share a chemical or a treatment in the cited papers.

LOXHD1 is affected by CGP 52608 [PMID 28238834]; N(alpha)-methyl-L-tryptophan [PMID 31054353]; Nor-9-carboxy-delta9-THC [PMID 30521419]; S-(1,2-dichlorovinyl)-L-cysteine [PMID 35811015]; benzo[a]pyrene [PMID 27901495]; bisphenol A [PMID 31601247]; fulvestrant [PMID 31601247]; lipopolysaccharide [PMID 35811015].
LOXHD1 is in a complex with RORA.